Curated chemical-gene interactions, Comparative Toxicogenomics Database (part 5 of 7)
Organism: Mus musculus

- [titanium dioxide co-treated with the compound co-treated with Dextran Sulfate] results in increased expression of OR1B1 mRNA (PMID 29950665)
- [titanium dioxide co-treated with the compound co-treated with Dextran Sulfate] results in decreased expression of OR1E1F mRNA (PMID 29950665)
- [titanium dioxide co-treated with the compound co-treated with Dextran Sulfate] results in increased expression of OR1E26 mRNA (PMID 29950665)
- [titanium dioxide co-treated with the compound co-treated with Dextran Sulfate] results in increased expression of OR1F19 mRNA (PMID 29950665)
- [titanium dioxide co-treated with the compound co-treated with Dextran Sulfate] results in decreased expression of OR1J10 mRNA (PMID 29950665)
- [titanium dioxide co-treated with the compound co-treated with Dextran Sulfate] results in increased expression of OR1J13 mRNA (PMID 29950665)
- [titanium dioxide co-treated with the compound co-treated with Dextran Sulfate] results in decreased expression of OR1J15 mRNA (PMID 29950665)
- [titanium dioxide co-treated with the compound co-treated with Dextran Sulfate] results in increased expression of OR1M1 mRNA (PMID 29950665)
- [titanium dioxide co-treated with the compound co-treated with Dextran Sulfate] results in decreased expression of OR1O2 mRNA (PMID 29950665)
- [titanium dioxide co-treated with the compound co-treated with Dextran Sulfate] results in increased expression of OR1Q1 mRNA (PMID 29950665)
- [titanium dioxide co-treated with the compound co-treated with Dextran Sulfate] affects the expression of OR1R1 mRNA (PMID 29950665)
- [titanium dioxide co-treated with the compound co-treated with Dextran Sulfate] results in decreased expression of OR1S2 mRNA (PMID 29950665)
- [titanium dioxide co-treated with the compound co-treated with Dextran Sulfate] results in decreased expression of OR2A54 mRNA (PMID 29950665)
- [titanium dioxide co-treated with the compound co-treated with Dextran Sulfate] results in decreased expression of OR2A57 mRNA (PMID 29950665)
- [titanium dioxide co-treated with the compound co-treated with Dextran Sulfate] results in decreased expression of OR2AD1 mRNA (PMID 29950665)
- [titanium dioxide co-treated with the compound co-treated with Dextran Sulfate] results in decreased expression of OR2AG17 mRNA (PMID 29950665)
- [titanium dioxide co-treated with the compound co-treated with Dextran Sulfate] results in decreased expression of OR2AG2 mRNA (PMID 29950665)
- [titanium dioxide co-treated with the compound co-treated with Dextran Sulfate] results in increased expression of OR2AJ5 mRNA (PMID 29950665)
- [titanium dioxide co-treated with the compound co-treated with Dextran Sulfate] affects the expression of OR2AK4 mRNA (PMID 29950665)
- [titanium dioxide co-treated with the compound co-treated with Dextran Sulfate] results in increased expression of OR2AV9 mRNA (PMID 29950665)
- [titanium dioxide co-treated with the compound co-treated with Dextran Sulfate] results in increased expression of OR2B4 mRNA (PMID 29950665)
- [titanium dioxide co-treated with the compound co-treated with Dextran Sulfate] results in decreased expression of OR2B7 mRNA (PMID 29950665)
- [titanium dioxide co-treated with the compound co-treated with Dextran Sulfate] affects the expression of OR2D2B mRNA (PMID 29950665)
- [titanium dioxide co-treated with the compound co-treated with Dextran Sulfate] results in decreased expression of OR2D3B mRNA (PMID 29950665)
- [titanium dioxide co-treated with the compound co-treated with Dextran Sulfate] results in decreased expression of OR2F2 mRNA (PMID 29950665)
- [titanium dioxide co-treated with the compound co-treated with Dextran Sulfate] results in increased expression of OR2G1 mRNA (PMID 29950665)
- [titanium dioxide co-treated with the compound co-treated with Dextran Sulfate] results in decreased expression of OR2L13 mRNA (PMID 29950665)
- [titanium dioxide co-treated with the compound co-treated with Dextran Sulfate] results in increased expression of OR2L13B mRNA (PMID 29950665)
- [titanium dioxide co-treated with the compound co-treated with Dextran Sulfate] results in decreased expression of OR2O1 mRNA (PMID 29950665)
- [titanium dioxide co-treated with the compound co-treated with Dextran Sulfate] results in increased expression of OR2R11 mRNA (PMID 29950665)
- [titanium dioxide co-treated with the compound co-treated with Dextran Sulfate] results in decreased expression of OR2R3 mRNA (PMID 29950665)
- [titanium dioxide co-treated with the compound co-treated with Dextran Sulfate] results in increased expression of OR2T26 mRNA (PMID 29950665)
- [titanium dioxide co-treated with the compound co-treated with Dextran Sulfate] results in decreased expression of OR2T43 mRNA (PMID 29950665)
- [titanium dioxide co-treated with the compound co-treated with Dextran Sulfate] results in decreased expression of OR2T48 mRNA (PMID 29950665)
- [titanium dioxide co-treated with the compound co-treated with Dextran Sulfate] results in decreased expression of OR2V2 mRNA (PMID 29950665)
- [titanium dioxide co-treated with the compound co-treated with Dextran Sulfate] results in increased expression of OR2W4 mRNA (PMID 29950665)
- [titanium dioxide co-treated with the compound co-treated with Dextran Sulfate] results in decreased expression of OR2Y14 mRNA (PMID 29950665)
- [titanium dioxide co-treated with the compound co-treated with Dextran Sulfate] results in decreased expression of OR2Y15 mRNA (PMID 29950665)
- [titanium dioxide co-treated with the compound co-treated with Dextran Sulfate] results in increased expression of OR2Y1G mRNA (PMID 29950665)
- [titanium dioxide co-treated with the compound co-treated with Dextran Sulfate] results in increased expression of OR2Z8 mRNA (PMID 29950665)
- [titanium dioxide co-treated with the compound co-treated with Dextran Sulfate] results in decreased expression of OR2Z9 mRNA (PMID 29950665)
- [titanium dioxide co-treated with the compound co-treated with Dextran Sulfate] results in decreased expression of OR3A1D mRNA (PMID 29950665)
- [titanium dioxide co-treated with the compound co-treated with Dextran Sulfate] results in increased expression of OR3A4 mRNA (PMID 29950665)
- [titanium dioxide co-treated with the compound co-treated with Dextran Sulfate] results in decreased expression of OR4B1B mRNA (PMID 29950665)
- [titanium dioxide co-treated with the compound co-treated with Dextran Sulfate] results in increased expression of OR4B1D mRNA (PMID 29950665)
- [titanium dioxide co-treated with the compound co-treated with Dextran Sulfate] results in increased expression of OR4C10B mRNA (PMID 29950665)
- [titanium dioxide co-treated with the compound co-treated with Dextran Sulfate] results in increased expression of OR4C112 mRNA (PMID 29950665)
- [titanium dioxide co-treated with the compound co-treated with Dextran Sulfate] results in decreased expression of OR4C113 mRNA (PMID 29950665)
- [titanium dioxide co-treated with the compound co-treated with Dextran Sulfate] results in decreased expression of OR4C117 mRNA (PMID 29950665)
- [titanium dioxide co-treated with the compound co-treated with Dextran Sulfate] affects the expression of OR4C121 mRNA (PMID 29950665)
- [titanium dioxide co-treated with the compound co-treated with Dextran Sulfate] results in decreased expression of OR4C123 mRNA (PMID 29950665)
- [titanium dioxide co-treated with the compound co-treated with Dextran Sulfate] results in decreased expression of OR4C124 mRNA (PMID 29950665)
- [titanium dioxide co-treated with the compound co-treated with Dextran Sulfate] results in increased expression of OR4C127 mRNA (PMID 29950665)
- [titanium dioxide co-treated with the compound co-treated with Dextran Sulfate] results in decreased expression of OR4C15 mRNA (PMID 29950665)
- [titanium dioxide co-treated with the compound co-treated with Dextran Sulfate] results in increased expression of OR4C58 mRNA (PMID 29950665)
- [titanium dioxide co-treated with the compound co-treated with Dextran Sulfate] results in increased expression of OR4E2 mRNA (PMID 29950665)
- [titanium dioxide co-treated with the compound co-treated with Dextran Sulfate] affects the expression of OR4E5 mRNA (PMID 29950665)
- [titanium dioxide co-treated with the compound co-treated with Dextran Sulfate] results in decreased expression of OR4F14D mRNA (PMID 29950665)
- [titanium dioxide co-treated with the compound co-treated with Dextran Sulfate] results in decreased expression of OR4F15 mRNA (PMID 29950665)
- [titanium dioxide co-treated with the compound co-treated with Dextran Sulfate] results in decreased expression of OR4F58 mRNA (PMID 29950665)
- [titanium dioxide co-treated with the compound co-treated with Dextran Sulfate] results in increased expression of OR4G17 mRNA (PMID 29950665)
- [titanium dioxide co-treated with the compound co-treated with Dextran Sulfate] results in decreased expression of OR4K36 mRNA (PMID 29950665)
- [titanium dioxide co-treated with the compound co-treated with Dextran Sulfate] results in decreased expression of OR4K44 mRNA (PMID 29950665)
- [titanium dioxide co-treated with the compound co-treated with Dextran Sulfate] results in increased expression of OR4N5 mRNA (PMID 29950665)
- [titanium dioxide co-treated with the compound co-treated with Dextran Sulfate] results in decreased expression of OR4P22 mRNA (PMID 29950665)
- [titanium dioxide co-treated with the compound co-treated with Dextran Sulfate] results in increased expression of OR4Q3 mRNA (PMID 29950665)
- [titanium dioxide co-treated with the compound co-treated with Dextran Sulfate] results in decreased expression of OR4Z4 mRNA (PMID 29950665)
- [titanium dioxide co-treated with the compound co-treated with Dextran Sulfate] results in decreased expression of OR51A25 mRNA (PMID 29950665)
- [titanium dioxide co-treated with the compound co-treated with Dextran Sulfate] affects the expression of OR51A39 mRNA (PMID 29950665)
- [titanium dioxide co-treated with the compound co-treated with Dextran Sulfate] results in increased expression of OR51A7 mRNA (PMID 29950665)
- [titanium dioxide co-treated with the compound co-treated with Dextran Sulfate] results in increased expression of OR51A8 mRNA (PMID 29950665)
- [titanium dioxide co-treated with the compound co-treated with Dextran Sulfate] results in decreased expression of OR51AA2 mRNA (PMID 29950665)
- [titanium dioxide co-treated with the compound co-treated with Dextran Sulfate] results in increased expression of OR51AA5 mRNA (PMID 29950665)
- [titanium dioxide co-treated with the compound co-treated with Dextran Sulfate] results in decreased expression of OR51B6 mRNA (PMID 29950665)
- [titanium dioxide co-treated with the compound co-treated with Dextran Sulfate] results in decreased expression of OR51D1 mRNA (PMID 29950665)
- [titanium dioxide co-treated with the compound co-treated with Dextran Sulfate] results in decreased expression of OR51E2 mRNA (PMID 29950665)
- [titanium dioxide co-treated with the compound co-treated with Dextran Sulfate] results in increased expression of OR51G1 mRNA (PMID 29950665)
- [titanium dioxide co-treated with the compound co-treated with Dextran Sulfate] results in decreased expression of OR51G2 mRNA (PMID 29950665)
- [titanium dioxide co-treated with the compound co-treated with Dextran Sulfate] results in increased expression of OR51M1 mRNA (PMID 29950665)
- [titanium dioxide co-treated with the compound co-treated with Dextran Sulfate] results in increased expression of OR51Q1C mRNA (PMID 29950665)
- [titanium dioxide co-treated with the compound co-treated with Dextran Sulfate] results in decreased expression of OR51V14 mRNA (PMID 29950665)
- [titanium dioxide co-treated with the compound co-treated with Dextran Sulfate] affects the expression of OR52AE7 mRNA (PMID 29950665)
- [titanium dioxide co-treated with the compound co-treated with Dextran Sulfate] results in increased expression of OR52B1 mRNA (PMID 29950665)
- [titanium dioxide co-treated with the compound co-treated with Dextran Sulfate] results in decreased expression of OR52E8 mRNA (PMID 29950665)
- [titanium dioxide co-treated with the compound co-treated with Dextran Sulfate] results in decreased expression of OR52X1 mRNA (PMID 29950665)
- [titanium dioxide co-treated with the compound co-treated with Dextran Sulfate] results in increased expression of OR5AC25 mRNA (PMID 29950665)
- [titanium dioxide co-treated with the compound co-treated with Dextran Sulfate] results in increased expression of OR5AF1 mRNA (PMID 29950665)
- [titanium dioxide co-treated with the compound co-treated with Dextran Sulfate] results in increased expression of OR5AQ6 mRNA (PMID 29950665)
- [titanium dioxide co-treated with the compound co-treated with Dextran Sulfate] results in decreased expression of OR5AQ7 mRNA (PMID 29950665)
- [titanium dioxide co-treated with the compound co-treated with Dextran Sulfate] results in decreased expression of OR5B112 mRNA (PMID 29950665)
- [titanium dioxide co-treated with the compound co-treated with Dextran Sulfate] results in decreased expression of OR5B123 mRNA (PMID 29950665)
- [titanium dioxide co-treated with the compound co-treated with Dextran Sulfate] results in increased expression of OR5B12B mRNA (PMID 29950665)
- [titanium dioxide co-treated with the compound co-treated with Dextran Sulfate] results in decreased expression of OR5B94 mRNA (PMID 29950665)
- [titanium dioxide co-treated with the compound co-treated with Dextran Sulfate] results in decreased expression of OR5C1 mRNA (PMID 29950665)
- [titanium dioxide co-treated with the compound co-treated with Dextran Sulfate] results in increased expression of OR5D36 mRNA (PMID 29950665)
- [titanium dioxide co-treated with the compound co-treated with Dextran Sulfate] results in decreased expression of OR5D41 mRNA (PMID 29950665)
- [titanium dioxide co-treated with the compound co-treated with Dextran Sulfate] results in increased expression of OR5D47 mRNA (PMID 29950665)
- [titanium dioxide co-treated with the compound co-treated with Dextran Sulfate] results in decreased expression of OR5E1 mRNA (PMID 29950665)
- [titanium dioxide co-treated with the compound co-treated with Dextran Sulfate] results in decreased expression of OR5G27 mRNA (PMID 29950665)
- [titanium dioxide co-treated with the compound co-treated with Dextran Sulfate] results in increased expression of OR5H19 mRNA (PMID 29950665)
- [titanium dioxide co-treated with the compound co-treated with Dextran Sulfate] affects the expression of OR5H22 mRNA (PMID 29950665)
- [titanium dioxide co-treated with the compound co-treated with Dextran Sulfate] results in decreased expression of OR5H26 mRNA (PMID 29950665)
- [titanium dioxide co-treated with the compound co-treated with Dextran Sulfate] results in increased expression of OR5K3 mRNA (PMID 29950665)
- [titanium dioxide co-treated with the compound co-treated with Dextran Sulfate] results in decreased expression of OR5M13B mRNA (PMID 29950665)
- [titanium dioxide co-treated with the compound co-treated with Dextran Sulfate] results in increased expression of OR5M5 mRNA (PMID 29950665)
- [titanium dioxide co-treated with the compound co-treated with Dextran Sulfate] results in decreased expression of OR5P51 mRNA (PMID 29950665)
- [titanium dioxide co-treated with the compound co-treated with Dextran Sulfate] results in increased expression of OR5P56 mRNA (PMID 29950665)
- [titanium dioxide co-treated with the compound co-treated with Dextran Sulfate] results in increased expression of OR5P58 mRNA (PMID 29950665)
- [titanium dioxide co-treated with the compound co-treated with Dextran Sulfate] results in increased expression of OR5P59 mRNA (PMID 29950665)
- [titanium dioxide co-treated with the compound co-treated with Dextran Sulfate] results in decreased expression of OR5P6 mRNA (PMID 29950665)
- [titanium dioxide co-treated with the compound co-treated with Dextran Sulfate] results in increased expression of OR5P60 mRNA (PMID 29950665)
- [titanium dioxide co-treated with the compound co-treated with Dextran Sulfate] results in decreased expression of OR5P76 mRNA (PMID 29950665)
- [titanium dioxide co-treated with the compound co-treated with Dextran Sulfate] results in increased expression of OR5W11 mRNA (PMID 29950665)
- [titanium dioxide co-treated with the compound co-treated with Dextran Sulfate] results in decreased expression of OR5W18 mRNA (PMID 29950665)
- [titanium dioxide co-treated with the compound co-treated with Dextran Sulfate] results in decreased expression of OR5W20 mRNA (PMID 29950665)
- [titanium dioxide co-treated with the compound co-treated with Dextran Sulfate] results in increased expression of OR5W22 mRNA (PMID 29950665)
- [titanium dioxide co-treated with the compound co-treated with Dextran Sulfate] results in decreased expression of OR6B13 mRNA (PMID 29950665)
- [titanium dioxide co-treated with the compound co-treated with Dextran Sulfate] results in decreased expression of OR6B3 mRNA (PMID 29950665)
- [titanium dioxide co-treated with the compound co-treated with Dextran Sulfate] results in increased expression of OR6B9 mRNA (PMID 29950665)
- [titanium dioxide co-treated with the compound co-treated with Dextran Sulfate] results in decreased expression of OR6C1B mRNA (PMID 29950665)
- [titanium dioxide co-treated with the compound co-treated with Dextran Sulfate] results in decreased expression of OR6C2 mRNA (PMID 29950665)
- [titanium dioxide co-treated with the compound co-treated with Dextran Sulfate] results in increased expression of OR6C211 mRNA (PMID 29950665)
- [titanium dioxide co-treated with the compound co-treated with Dextran Sulfate] results in decreased expression of OR6C216 mRNA (PMID 29950665)
- [titanium dioxide co-treated with the compound co-treated with Dextran Sulfate] results in increased expression of OR6C217 mRNA (PMID 29950665)
- [titanium dioxide co-treated with the compound co-treated with Dextran Sulfate] results in increased expression of OR6C3 mRNA (PMID 29950665)
- [titanium dioxide co-treated with the compound co-treated with Dextran Sulfate] results in decreased expression of OR6C66 mRNA (PMID 29950665)
- [titanium dioxide co-treated with the compound co-treated with Dextran Sulfate] affects the expression of OR6C68 mRNA (PMID 29950665)
- [titanium dioxide co-treated with the compound co-treated with Dextran Sulfate] results in decreased expression of OR6C74 mRNA (PMID 29950665)
- [titanium dioxide co-treated with the compound co-treated with Dextran Sulfate] results in decreased expression of OR6C8 mRNA (PMID 29950665)
- [titanium dioxide co-treated with the compound co-treated with Dextran Sulfate] results in decreased expression of OR6F2 mRNA (PMID 29950665)
- [titanium dioxide co-treated with the compound co-treated with Dextran Sulfate] results in increased expression of OR6K4 mRNA (PMID 29950665)
- [titanium dioxide co-treated with the compound co-treated with Dextran Sulfate] results in decreased expression of OR6K6 mRNA (PMID 29950665)
- [titanium dioxide co-treated with the compound co-treated with Dextran Sulfate] results in decreased expression of OR6N2 mRNA (PMID 29950665)
- [titanium dioxide co-treated with the compound co-treated with Dextran Sulfate] results in increased expression of OR7E174 mRNA (PMID 29950665)
- [titanium dioxide co-treated with the compound co-treated with Dextran Sulfate] results in decreased expression of OR7E178 mRNA (PMID 29950665)
- [titanium dioxide co-treated with the compound co-treated with Dextran Sulfate] results in decreased expression of OR7G18 mRNA (PMID 29950665)
- [titanium dioxide co-treated with the compound co-treated with Dextran Sulfate] results in decreased expression of OR7G25 mRNA (PMID 29950665)
- [titanium dioxide co-treated with the compound co-treated with Dextran Sulfate] results in increased expression of OR7G29 mRNA (PMID 29950665)
- [titanium dioxide co-treated with the compound co-treated with Dextran Sulfate] results in increased expression of OR8B1 mRNA (PMID 29950665)
- [titanium dioxide co-treated with the compound co-treated with Dextran Sulfate] affects the expression of OR8B12 mRNA (PMID 29950665)
- [titanium dioxide co-treated with the compound co-treated with Dextran Sulfate] results in decreased expression of OR8B12B mRNA (PMID 29950665)
- [titanium dioxide co-treated with the compound co-treated with Dextran Sulfate] results in increased expression of OR8B12I mRNA (PMID 29950665)
- [titanium dioxide co-treated with the compound co-treated with Dextran Sulfate] results in decreased expression of OR8B1C mRNA (PMID 29950665)
- [titanium dioxide co-treated with the compound co-treated with Dextran Sulfate] results in decreased expression of OR8B42 mRNA (PMID 29950665)
- [titanium dioxide co-treated with the compound co-treated with Dextran Sulfate] results in increased expression of OR8B44 mRNA (PMID 29950665)
- [titanium dioxide co-treated with the compound co-treated with Dextran Sulfate] results in decreased expression of OR8B46 mRNA (PMID 29950665)
- [titanium dioxide co-treated with the compound co-treated with Dextran Sulfate] results in decreased expression of OR8B50 mRNA (PMID 29950665)
- [titanium dioxide co-treated with the compound co-treated with Dextran Sulfate] results in increased expression of OR8D23 mRNA (PMID 29950665)
- [titanium dioxide co-treated with the compound co-treated with Dextran Sulfate] results in decreased expression of OR8D2B mRNA (PMID 29950665)
- [titanium dioxide co-treated with the compound co-treated with Dextran Sulfate] results in increased expression of OR8G18 mRNA (PMID 29950665)
- [titanium dioxide co-treated with the compound co-treated with Dextran Sulfate] results in increased expression of OR8G2 mRNA (PMID 29950665)
- [titanium dioxide co-treated with the compound co-treated with Dextran Sulfate] affects the expression of OR8G28 mRNA (PMID 29950665)
- [titanium dioxide co-treated with the compound co-treated with Dextran Sulfate] results in decreased expression of OR8G30 mRNA (PMID 29950665)
- [titanium dioxide co-treated with the compound co-treated with Dextran Sulfate] results in increased expression of OR8G32 mRNA (PMID 29950665)
- [titanium dioxide co-treated with the compound co-treated with Dextran Sulfate] results in increased expression of OR8G34 mRNA (PMID 29950665)
- [titanium dioxide co-treated with the compound co-treated with Dextran Sulfate] results in increased expression of OR8G50 mRNA (PMID 29950665)
- [titanium dioxide co-treated with the compound co-treated with Dextran Sulfate] results in increased expression of OR8G54 mRNA (PMID 29950665)
- [titanium dioxide co-treated with the compound co-treated with Dextran Sulfate] results in decreased expression of OR8K17 mRNA (PMID 29950665)
- [titanium dioxide co-treated with the compound co-treated with Dextran Sulfate] results in decreased expression of OR8K28 mRNA (PMID 29950665)
- [titanium dioxide co-treated with the compound co-treated with Dextran Sulfate] results in increased expression of OR9A4 mRNA (PMID 29950665)
- [titanium dioxide co-treated with the compound co-treated with Dextran Sulfate] results in decreased expression of OR9G4 mRNA (PMID 29950665)
- [titanium dioxide co-treated with the compound co-treated with Dextran Sulfate] results in decreased expression of OR9I1B mRNA (PMID 29950665)
- [titanium dioxide co-treated with the compound co-treated with Dextran Sulfate] results in increased expression of OR9S13 mRNA (PMID 29950665)
- [titanium dioxide co-treated with the compound co-treated with Dextran Sulfate] results in decreased expression of OR9S14 mRNA (PMID 29950665)
- [titanium dioxide co-treated with the compound co-treated with Dextran Sulfate] results in decreased expression of OSM mRNA (PMID 29950665)
- [titanium dioxide co-treated with the compound co-treated with Dextran Sulfate] results in decreased expression of OSMR mRNA (PMID 29950665)
- [titanium dioxide co-treated with the compound co-treated with Dextran Sulfate] results in decreased expression of P2RX5 mRNA (PMID 29950665)
- [titanium dioxide co-treated with the compound co-treated with Dextran Sulfate] results in decreased expression of P2RX7 mRNA (PMID 29950665)
- [titanium dioxide co-treated with the compound co-treated with Dextran Sulfate] results in increased expression of P2RY4 mRNA (PMID 29950665)
- [titanium dioxide co-treated with the compound co-treated with Dextran Sulfate] results in decreased expression of P2RY6 mRNA (PMID 29950665)
- [titanium dioxide co-treated with the compound co-treated with Dextran Sulfate] results in decreased expression of P3H3 mRNA (PMID 29950665)
- [titanium dioxide co-treated with the compound co-treated with Dextran Sulfate] results in decreased expression of P4HB mRNA (PMID 29950665)
- [titanium dioxide co-treated with the compound co-treated with Dextran Sulfate] results in decreased expression of PAG1 mRNA (PMID 29950665)
- [titanium dioxide co-treated with the compound co-treated with Dextran Sulfate] results in decreased expression of PAK4 mRNA (PMID 29950665)
- [titanium dioxide co-treated with the compound co-treated with Dextran Sulfate] results in decreased expression of PAOX mRNA (PMID 29950665)
- [titanium dioxide co-treated with the compound co-treated with Dextran Sulfate] results in decreased expression of PAPPA mRNA (PMID 29950665)
- [titanium dioxide co-treated with the compound co-treated with Dextran Sulfate] results in increased expression of PAPSS2 mRNA (PMID 29950665)
- [Camptothecin co-treated with the compound co-treated with Dextran Sulfate] results in increased cleavage of PARP1 protein (PMID 25449198)
- [Plant Extracts co-treated with the compound co-treated with Dextran Sulfate] results in increased cleavage of PARP1 protein (PMID 25449198)
- [titanium dioxide co-treated with the compound co-treated with Dextran Sulfate] results in increased expression of PAX4 mRNA (PMID 29950665)
- [titanium dioxide co-treated with the compound co-treated with Dextran Sulfate] results in increased expression of PAX6 mRNA (PMID 29950665)
- [titanium dioxide co-treated with the compound co-treated with Dextran Sulfate] results in increased expression of PCCB mRNA (PMID 29950665)
- [the compound co-treated with Dextran Sulfate] results in increased expression of PCNA protein (PMID 17438113)
- Ursodeoxycholic Acid inhibits the reaction [[the compound co-treated with Dextran Sulfate] results in increased expression of PCNA protein] (PMID 17438113)
- [titanium dioxide co-treated with the compound co-treated with Dextran Sulfate] results in decreased expression of PCOLCE mRNA (PMID 29950665)
- [titanium dioxide co-treated with the compound co-treated with Dextran Sulfate] results in decreased expression of PDE10A mRNA (PMID 29950665)
- [titanium dioxide co-treated with the compound co-treated with Dextran Sulfate] results in decreased expression of PDE1A mRNA (PMID 29950665)
- [titanium dioxide co-treated with the compound co-treated with Dextran Sulfate] results in increased expression of PDE1C mRNA (PMID 29950665)
- [titanium dioxide co-treated with the compound co-treated with Dextran Sulfate] results in increased expression of PDE2A mRNA (PMID 29950665)
- [titanium dioxide co-treated with the compound co-treated with Dextran Sulfate] results in increased expression of PDE3A mRNA (PMID 29950665)
- [titanium dioxide co-treated with the compound co-treated with Dextran Sulfate] results in decreased expression of PDE4A mRNA (PMID 29950665)
- [titanium dioxide co-treated with the compound co-treated with Dextran Sulfate] results in decreased expression of PDE4B mRNA (PMID 29950665)
- [titanium dioxide co-treated with the compound co-treated with Dextran Sulfate] results in increased expression of PDE7A mRNA (PMID 29950665)
- [titanium dioxide co-treated with the compound co-treated with Dextran Sulfate] results in decreased expression of PDE7B mRNA (PMID 29950665)
- [titanium dioxide co-treated with the compound co-treated with Dextran Sulfate] results in decreased expression of PDGFB mRNA (PMID 29950665)
- [titanium dioxide co-treated with the compound co-treated with Dextran Sulfate] results in decreased expression of PDGFRA mRNA (PMID 29950665)
- [titanium dioxide co-treated with the compound co-treated with Dextran Sulfate] results in decreased expression of PDGFRB mRNA (PMID 29950665)
- [titanium dioxide co-treated with the compound co-treated with Dextran Sulfate] results in decreased expression of PDYN mRNA (PMID 29950665)
- [titanium dioxide co-treated with the compound co-treated with Dextran Sulfate] results in decreased expression of PF4 mRNA (PMID 29950665)
- [titanium dioxide co-treated with the compound co-treated with Dextran Sulfate] results in increased expression of PGM1 mRNA (PMID 29950665)
- [titanium dioxide co-treated with the compound co-treated with Dextran Sulfate] results in increased expression of PGM3 mRNA (PMID 29950665)
- [titanium dioxide co-treated with the compound co-treated with Dextran Sulfate] results in increased expression of PHKA1 mRNA (PMID 29950665)
- [titanium dioxide co-treated with the compound co-treated with Dextran Sulfate] results in increased expression of PHKB mRNA (PMID 29950665)
- [titanium dioxide co-treated with the compound co-treated with Dextran Sulfate] results in decreased expression of PIK3AP1 mRNA (PMID 29950665)
- [titanium dioxide co-treated with the compound co-treated with Dextran Sulfate] results in increased expression of PIK3CA mRNA (PMID 29950665)
- [titanium dioxide co-treated with the compound co-treated with Dextran Sulfate] results in increased expression of PKLR mRNA (PMID 29950665)
- [titanium dioxide co-treated with the compound co-treated with Dextran Sulfate] results in increased expression of PLA2G10 mRNA (PMID 29950665)
- [titanium dioxide co-treated with the compound co-treated with Dextran Sulfate] results in decreased expression of PLA2G12A mRNA (PMID 29950665)

Compound: Azoxymethane (MeSH D001397)
